Regulon: HexR regulon
Species: Pseudomonas syringae pv. tomato str. DC3000
Database: RegPrecise 3
Biological process: Central carbohydrate metabolism
Effector: 2-keto-3-deoxy-6-phosphogluconate
Regulator family: RpiR
Regulator locus tag: PSPTO1299
Regulog: HexR - Pseudomonadaceae
Regulator type: Transcription factor
Regulation mode: repressor (activator)
Size: 9 genes in 4 operons
Method: comparative genomics reconstruction; positions are relative to the first gene's start codon

Regulated operons:
Operon hexR
  Site: ATGTAGT-(7)-ACAACAT at -154 (score 7.8)
  hexR (PSPTO1299): Central carbohydrate metabolism transcription regulator HexR, RpiR family
Operon edd-glk-gltR-gltS
  Sites: TTGTTGT-(7)-ACAAGAT at -201 (score 7.5); ATtTTGT-(7)-ACAACta at -140 (score 6.9)
  edd (PSPTO1288): Phosphogluconate dehydratase (EC 4.2.1.12)
  glk (PSPTO1289): Glucokinase (EC 2.7.1.2)
  gltR (PSPTO1290): DNA-binding response regulator GltR, controls specific porins for the entry of glucose
  gltS (PSPTO1291): Integral membrane sensor signal transduction histidine kinase (EC 2.7.13.3), glucose catabolism cluster
Operon zwf-pgl-eda
  Site: ATGTTGT-(7)-ACTACAT at -85 (score 7.8)
  zwf (PSPTO1300): Glucose-6-phosphate 1-dehydrogenase (EC 1.1.1.49)
  pgl (PSPTO1301): 6-phosphogluconolactonase (EC 3.1.1.31), eukaryotic type
  eda (PSPTO1302): 4-Hydroxy-2-oxoglutarate aldolase (EC 4.1.3.16) / 2-dehydro-3-deoxyphosphogluconate aldolase (EC 4.1.2.14)
Operon gapA
  Sites: TTGTAGA-(4)-ACAAAAT at -98 (score 6.3); ATCTTGT-(7)-ACAACAA at -39 (score 7.5)
  gapA (PSPTO1287): NAD-dependent glyceraldehyde-3-phosphate dehydrogenase (EC 1.2.1.12)
